Organism: Rhizobium etli (strain ATCC 51251 / DSM 11541 / JCM 21823 / NBRC 15573 / CFN 42)

Member: Formate--tetrahydrofolate ligase, gene fhs (RHE_CH03078), UniProt Q2K5P2, EC 6.3.4.3
  (6S)-5,6,7,8-tetrahydrofolate + formate + ATP = (6R)-10-formyltetrahydrofolate + ADP + phosphate [RHEA:20221]
  Evidence for the pathway: by sequence model
Member: Bifunctional protein FolD 1, gene folD1 (RHE_CH00694), UniProt Q2KCC6, EC 1.5.1.5, 3.5.4.9
  (6R)-5,10-methylene-5,6,7,8-tetrahydrofolate + NADP(+) = (6R)-5,10-methenyltetrahydrofolate + NADPH [RHEA:22812]
  (6R)-5,10-methenyltetrahydrofolate + H2O = (6R)-10-formyltetrahydrofolate + H(+) [RHEA:23700]
  Evidence for the pathway: by sequence model
Member: Bifunctional protein FolD 2, gene folD2 (RHE_PE00416), UniProt Q2JZV0, EC 1.5.1.5, 3.5.4.9
  (6R)-5,10-methylene-5,6,7,8-tetrahydrofolate + NADP(+) = (6R)-5,10-methenyltetrahydrofolate + NADPH [RHEA:22812]
  (6R)-5,10-methenyltetrahydrofolate + H2O = (6R)-10-formyltetrahydrofolate + H(+) [RHEA:23700]
  Function: Catalyzes the oxidation of 5,10-methylenetetrahydrofolate to 5,10-methenyltetrahydrofolate and then the hydrolysis of 5,10-methenyltetrahydrofolate to 10-formyltetrahydrofolate.
  Evidence for the pathway: by sequence model
Member: Serine hydroxymethyltransferase, gene glyA (RHE_CH01508), UniProt Q2KA25, EC 2.1.2.1
  (6R)-5,10-methylene-5,6,7,8-tetrahydrofolate + glycine + H2O = (6S)-5,6,7,8-tetrahydrofolate + L-serine [RHEA:15481]
  Cofactors: pyridoxal 5'-phosphate
  Location: Cytoplasm
  Evidence for the pathway: by sequence model

Pathway: tetrahydrofolate interconversion (one-carbon metabolism) in Rhizobium etli (strain ATCC 51251 / DSM 11541 / JCM 21823 / NBRC 15573 / CFN 42).
